# xylulose 5-phosphate/phosphate translocator (Xylulose 5-phosphate/phosphate translocator, chloroplastic, XPT, UniProt Q9LF61)

Organism: Arabidopsis thaliana

## Function
Sugar phosphate/phosphate translocator that transports inorganic phosphate, triose phosphate, 3-phosphoglycerate, xylulose 5-phosphate (Xul-5-P) and to a lesser extent ribulose 5-phosphate. Does not transport ribose 5-phosphate or hexose phosphates. Provides cytosolic Xul-5-P to the chloroplast, where it is used as an intermediate in the plastidic pentose phosphate pathways.

## Transport
Xylulose 5-phosphate: Cytosol => Chloroplast; Phosphate: Cytosol <= Chloroplast (Active); transporter in Chloroplast
D-Ribulose 5-phosphate: Cytoplasm => Chloroplast; transporter in Chloroplast